Organism: Ectopseudomonas mendocina (strain ymp) (Pseudomonas mendocina)

Sub-pathway: riboflavin from 2-hydroxy-3-oxobutyl phosphate and 5-amino-6-(D-ribitylamino)uracil
Step 1 of 2: 6,7-dimethyl-8-ribityllumazine synthase, gene ribH (Pmen_3854), UniProt A4XZ35, EC 2.5.1.78
  (2S)-2-hydroxy-3-oxobutyl phosphate + 5-amino-6-(D-ribitylamino)uracil = 6,7-dimethyl-8-(1-D-ribityl)lumazine + phosphate + 2 H2O + H(+) [RHEA:26152]
  Function: Catalyzes the formation of 6,7-dimethyl-8-ribityllumazine by condensation of 5-amino-6-(D-ribitylamino)uracil with 3,4-dihydroxy-2-butanone 4-phosphate. This is the penultimate step in the biosynthesis of riboflavin.
  Evidence for the pathway: by sequence model

Pathway: riboflavin biosynthesis (cofactor biosynthesis) in Ectopseudomonas mendocina (strain ymp) (Pseudomonas mendocina).
